CDKN2B-AS1 (Homo sapiens): relations recorded in Comparative Toxicogenomics Database

CDKN2B-AS1 is affected by N,N-diethyl-m-toluamide [PMID 28991164]; diuron [PMID 35967413]; fipronil [PMID 28991164]; propofol [PMID 35238236]; silicon dioxide [PMID 34973136]; zoledronic acid [PMID 24714768].